L-histidine degradation into L-glutamate in Fusobacterium nucleatum subsp. nucleatum (strain ATCC 25586 / DSM 15643 / BCRC 10681 / CIP 101130 / JCM 8532 / KCTC 2640 / LMG 13131 / VPI 4355)

Class: Amino-acid degradation

Sub-pathway: N-formimidoyl-L-glutamate from L-histidine
Step 1 of 3: Histidine ammonia-lyase 1, gene hutH1 (FN0791), UniProt Q8RFC2, EC 4.3.1.3
  L-histidine = trans-urocanate + NH4(+) [RHEA:21232]
  Location: Cytoplasm
Step 1 of 3: Histidine ammonia-lyase 2, gene hutH2 (FN1406), UniProt Q8RDU4, EC 4.3.1.3
  L-histidine = trans-urocanate + NH4(+) [RHEA:21232]
  Location: Cytoplasm
Step 3 of 3: Imidazolonepropionase, gene hutI (FN0740), UniProt Q8RFG1, EC 3.5.2.7
  4-imidazolone-5-propanoate + H2O = N-formimidoyl-L-glutamate [RHEA:23660]
  Cofactors: Zn(2+), Fe(3+)
  Location: Cytoplasm
  Function: Catalyzes the hydrolytic cleavage of the carbon-nitrogen bond in imidazolone-5-propanoate to yield N-formimidoyl-L-glutamate. It is the third step in the universal histidine degradation pathway.
  Evidence for the pathway: by sequence model

Sub-pathway: L-glutamate from N-formimidoyl-L-glutamate (hydrolase route)
Step 1 of 1: Formimidoylglutamase, gene hutG (FN0662), UniProt Q8RFN0, EC 3.5.3.8
  N-formimidoyl-L-glutamate + H2O = formamide + L-glutamate [RHEA:22492]
  Cofactors: Mn(2+)
  Evidence for the pathway: by sequence model
